References for The Major Facilitator Superfamily (MFS) (TC 2.A.1) (part 1 of 8)

Aaes, T.L., J. Burgoa Cardás, and K.S. Ravichandran. (2023). Defining solute carrier transporter signatures of murine immune cell subsets. Front Immunol 14: 1276196.
Abbas, A., J.E. McGuire, D. Crowley, C. Baysse, M. Dow, and F. O'Gara. (2004). The putative permease PhlE of Pseudomonas fluorescens F113 has a role in 2,4-diacetylphloroglucinol resistance and in general stress tolerance. Microbiology 150: 2443-2450.
Abdel-Motaal, H., L. Meng, Z. Zhang, A.H. Abdelazez, L. Shao, T. Xu, F. Meng, S. Abozaed, R. Zhang, and J. Jiang. (2018). An Uncharacterized Major Facilitator Superfamily Transporter From Exhibits Dual Functions as a Na(Li, K)/H Antiporter and a Multidrug Efflux Pump. Front Microbiol 9: 1601.
Abdulhussein AA. and Wallace HM. (2014). Polyamines and membrane transporters. Amino Acids. 46(3):655-60.
Abplanalp, J., E. Laczko, N.J. Philp, J. Neidhardt, J. Zuercher, P. Braun, D.F. Schorderet, F.L. Munier, F. Verrey, W. Berger, S.M. Camargo, and B. Kloeckener-Gruissem. (2013). The cataract and glucosuria associated monocarboxylate transporter MCT12 is a new creatine transporter. Hum Mol Genet 22: 3218-3226.
Abramson, J., I. Smirnova, V. Kasho, G. Verner, H.R. Kaback, and S. Iwata. (2003). Structure and mechanism of the lactose permease of Escherichia coli. Science 301: 610-615.
AbuAli, G. and S. Grimm. (2014). Isolation and Characterization of the Anticancer Gene Organic Cation Transporter Like-3 (ORCTL3). Adv Exp Med Biol 818: 213-227.
Adeva-Andany, M.M., I. Calvo-Castro, C. Fernández-Fernández, C. Donapetry-García, and A.M. Pedre-Piñeiro. (2017). Significance of l-carnitine for human health. IUBMB Life. [Epub: Ahead of Print]
Adler, J. and E. Bibi. (2004). Determinants of substrate recognition by the Escherichia coli multidrug transporter MdfA identified on both sides of the membrane. J. Biol. Chem. 279: 8957-8965.
Adler, J. and E. Bibi. (2005). Promiscuity in the geometry of electrostatic interactions between the Escherichia coli multidrug resistance transporter MdfA and cationic substrates. J. Biol. Chem. 280: 2721-2729.
Agbani, E.O., L. Skeith, and A. Lee. (2023). Preeclampsia: Platelet procoagulant membrane dynamics and critical biomarkers. Res Pract Thromb Haemost 7: 100075.
Ahmadi, F., S.N. Akmar Abdullah, S. Kadkhodaei, S.M. Ijab, L. Hamzah, M.A. Aziz, Z.A. Rahman, and S.S. Rabiah Syed Alwee. (2018). Functional characterization of the gene promoter for an Elaeis guineensis phosphate starvation-inducible, high affinity phosphate transporter in both homologous and heterologous model systems. Plant Physiol. Biochem 127: 320-335. [Epub: Ahead of Print]
Ai, P., S. Sun, J. Zhao, X. Fan, W. Xin, Q. Guo, L. Yu, Q. Shen, P. Wu, A.J. Miller, and G. Xu. (2009). Two rice phosphate transporters, OsPht1;2 and OsPht1;6, have different functions and kinetic properties in uptake and translocation. Plant J. 57: 798-809.
Al-Azab, M., E. Idiiatullina, Z. Liu, M. Lin, K. Hrovat-Schaale, H. Xian, J. Zhu, M. Yang, B. Lu, Z. Zhao, Y. Liu, J. Chang, X. Li, C. Guo, Y. Liu, Q. Wu, J. Chen, C. Lan, P. Zeng, J. Cui, X. Gao, W. Zhou, Y. Zhang, Y. Zhang, and S.L. Masters. (2024). Genetic variants in UNC93B1 predispose to childhood-onset systemic lupus erythematosus. Nat Immunol 25: 969-980.
Albrecht, S., W. Hartmann, F. Houshdaran, A. Koch, B. Gärtner, D. Prawitt, B.U. Zabel, P. Russo, D. Von Schweinitz, and T. Pietsch. (2004). Allelic loss but absence of mutations in the polyspecific transporter gene BWR1A on 11p15.5 in hepatoblastoma. Int J Cancer 111: 627-632.
Aldahmesh, M.A., A.O. Khan, J.Y. Mohamed, H. Hijazi, M. Al-Owain, A. Alswaid, and F.S. Alkuraya. (2012). Genomic analysis of pediatric cataract in Saudi Arabia reveals novel candidate disease genes. Genet Med 14: 955-962.
Alexander, N.J., S.P. McCormick, and T.M. Hohn. (1999). TRI12, a trichothecene efflux pump from Fusarium sporotrichioides: gene isolation and expression in yeast. Mol. Gen. Genet. 261: 977-984.
Alfonso, A., K. Grundahl, J.R. McManus, J.M. Asbury, and J.B. Rand. (1994). Alternative splicing leads to two cholinergic proteins in Caenorhabditis elegans. J. Mol. Biol. 241: 627-630.
Ali, R.S., M.F. Dick, S. Muhammad, D. Sarver, L. Hou, G.W. Wong, and K.C. Welch, Jr. (2020). Glucose transporter expression and regulation following a fast in the ruby-throated hummingbird,. J Exp Biol 223:.
Allard, K.A., V. K. Viswanathan, and N.P. Cianciotto. (2006). lbtA and lbtB Are Required for Production of the Legionella pneumophila Siderophore Legiobactin. J. Bacteriol. 188: 1351-1363.
Almagro, G., A.M. Viale, M. Montero, F.J. Muñoz, E. Baroja-Fernández, H. Mori, and J. Pozueta-Romero. (2018). A cAMP/CRP-controlled mechanism for the incorporation of extracellular ADP-glucose in Escherichia coli involving NupC and NupG nucleoside transporters. Sci Rep 8: 15509.
Almaguer, C., E. Fisher, and J. Patton-Vogt. (2006). Posttranscriptional regulation of Git1p, the glycerophosphoinositol/glycerophosphocholine transporter of Saccharomyces cerevisiae. Curr. Genet. 50: 367-375.
Alomari, D.Z., A.M. Alqudah, K. Pillen, N. von Wirén, and M.S. Röder. (2021). A Major Facilitator Superfamily Transporter is a putative candidate gene for nutrient mineral (Ca, K, Mg, Mn, P and S) accumulation in bread wheat grains. J Exp Bot. [Epub: Ahead of Print]
Aluri, S. and M. Büttner. (2007). Identification and functional expression of the Arabidopsis thaliana vacuolar glucose transporter 1 and its role in seed germination and flowering. Proc. Natl. Acad. Sci. U.S.A. 104: 2537-2542.
Aluri, S., R. Zhao, A. Fiser, and I.D. Goldman. (2017). Residues in the eighth transmembrane domain of the proton-coupled folate transporter (SLC46A1) play an important role in defining the aqueous translocation pathway and in folate substrate binding. Biochim. Biophys. Acta. [Epub: Ahead of Print]
Aluri, S., R. Zhao, C. Lubout, S.M.I. Goorden, A. Fiser, and I.D. Goldman. (2018). Hereditary folate malabsorption due to a mutation in the external gate of the proton-coupled folate transporter SLC46A1. Blood Adv 2: 61-68.
Aluri, S., R. Zhao, K. Lin, D.S. Shin, A. Fiser, and I.D. Goldman. (2019). Substitutions that lock and unlock the proton-coupled folate transporter (PCFT-SLC46A1) in an inward-open conformation. J. Biol. Chem. [Epub: Ahead of Print]
Alvarez, F.J., and J.B. Konopka. (2007). Identification of an N-acetylglucosamine transporter that mediates hyphal induction in Candida albicans. Mol. Biol. Cell. 18: 965-975.
Alves, R., M. Sousa-Silva, D. Vieira, P. Soares, Y. Chebaro, M.C. Lorenz, M. Casal, I. Soares-Silva, and S. Paiva. (2020). Carboxylic Acid Transporters in Pathogenesis. mBio 11:.
Alves, R., S. Mota, S. Silva, C. F Rodrigues, A.J. P Brown, M. Henriques, M. Casal, and S. Paiva. (2017). The carboxylic acid transporters Jen1 and Jen2 affect the architecture and fluconazole susceptibility of Candida albicans biofilm in the presence of lactate. Biofouling 33: 943-954.
Amahong, K., M. Yan, J. Li, N. Yang, H. Liu, X. Bi, D.A. Vuitton, R. Lin, and G. Lü. (2021). EgGLUT1 Is Crucial for the Viability of Metacestode: A New Therapeutic Target? Front Cell Infect Microbiol 11: 747739.
Ambrose, K.D., R. Nisbet, and D.S. Stephens. (2005). Macrolide efflux in Streptococcus pneumoniae is mediated by a dual efflux pump (mel and mef) and is erythromycin inducible. Antimicrob. Agents Chemother. 49: 4203-4209.
Amilhon, B., E. Lepicard, T. Renoir, R. Mongeau, D. Popa, O. Poirel, S. Miot, C. Gras, A.M. Gardier, J. Gallego, M. Hamon, L. Lanfumey, B. Gasnier, B. Giros, and S. El Mestikawy. (2010). VGLUT3 (vesicular glutamate transporter type 3) contribution to the regulation of serotonergic transmission and anxiety. J. Neurosci. 30: 2198-2210.
Amorese, A.J., E.C. Minchew, M.D. Tarpey, A.T. Readyoff, N.C. Williamson, C.A. Schmidt, S.L. McMillin, E.J. Goldberg, Z.S. Terwilliger, Q.A. Spangenburg, C.A. Witczak, J.J. Brault, E.D. Abel, J.M. McClung, K.H. Fisher-Wellman, and E.E. Spangenburg. (2023). Hypoxia Resistance Is an Inherent Phenotype of the Mouse Flexor Digitorum Brevis Skeletal Muscle. Function (Oxf) 4: zqad012.
Anagnostakis, F., M. Kokkorakis, M. Markouli, and C. Piperi. (2023). Impact of Solute Carrier Transporters in Glioma Pathology: A Comprehensive Review. Int J Mol Sci 24:.
Anderson, L.L., M.G. Etchart, L. MacNair, M.H. Land, I.A. Mosesova, M.O. Bonn-Miller, and J.C. Arnold. (2022). Screening of Three Commercial Cannabis-Based Products on ATP-Binding Cassette and Solute-Carrier Transporter Function. Cannabis Cannabinoid Res 7: 304-317.
Anderson, P.M., Y.C. Sung, and J.A. Fuchs. (1990). The cyanase operon and cyanate metabolism. FEMS Microbiol. Rev. 7: 247-252.
Antal, B.B., H. van Nieuwenhuizen, A.G. Chesebro, H.H. Strey, D.T. Jones, K. Clarke, C. Weistuch, E.M. Ratai, K.A. Dill, and L.R. Mujica-Parodi. (2025). Brain aging shows nonlinear transitions, suggesting a midlife "critical window" for metabolic intervention. Proc. Natl. Acad. Sci. USA 122: e2416433122.
Anzai, N. and H. Endou. (2011). Urate transporters: an evolving field. Semin Nephrol 31: 400-409.
Anzai, N., H. Miyazaki, R. Noshiro, S. Khamdang, A. Chairoungdua, J.-J. Shin, A. Enomoto, S. Sakamoto, T. Hirata, K. Tomita, Y. Kanai, and H. Endou. (2004). The multivalent PDZ domain-containing protein PDZK1 regulates transport activity of renal urate-anion exchanger URAT1 via its C terminus. J. Biol. Chem. 279: 45942-45950.
Anzai, N., K. Ichida, P. Jutabha, T. Kimura, E. Babu, C.J. Jin, S. Srivastava, K. Kitamura, I. Hisatome, H. Endou, and H. Sakurai. (2008). Plasma urate level is directly regulated by a voltage-driven urate efflux transporter URATv1 (SLC2A9) in humans. J. Biol. Chem. 283: 26834-26838.
AONO, K. (1962). [Studies on protein in gallstone]. Fukuoka Igaku Zasshi 53: 897-926.
Aouameur, R., S. Da Cal, P. Bissonnette, M.J. Coady, and J.Y. Lapointe. (2007). SMIT2 mediates all myo-inositol uptake in apical membranes of rat small intestine. Am. J. Physiol. Gastrointest. Liver. Physiol. 293(6):G1300-G1307.
Aouida, M., R. Poulin, and D. Ramotar. (2010). The human carnitine transporter SLC22A16 mediates high affinity uptake of the anticancer polyamine analogue bleomycin-A5. J. Biol. Chem. 285: 6275-6284.
Araki N., Suzuki T., Miyauchi K., Kasai D., Masai E. and Fukuda M. (201). Identification and characterization of uptake systems for glucose and fructose in Rhodococcus jostii RHA1. J Mol Microbiol Biotechnol. 20(3):125-36.
Arjona, F.J., E. de Vrieze, T.J. Visser, G. Flik, and P.H. Klaren. (2011). Identification and functional characterization of zebrafish solute carrier Slc16a2 (Mct8) as a thyroid hormone membrane transporter. Endocrinology 152: 5065-5073.
Arponen, O., P. Wodtke, F.A. Gallagher, and R. Woitek. (2023). Hyperpolarised C-MRI using C-pyruvate in breast cancer: A review. Eur J Radiol 167: 111058. [Epub: Ahead of Print]
Babu, E., Y. Kanai, A. Chairoungdua, D.K. Kim, Y. Iribe, S. Tangtrongsup, P. Jutabha, Y. Li, N. Ahmed, S. Sakamoto, N. Anzai, S. Nagamori, and H. Endou. (2003). Identification of a novel system L amino acid transporter structurally distinct from heterodimeric amino acid transporters. J. Biol. Chem. 278: 43838-43845.
Bacher, P., S. Giersiefer, M. Bach, C. Fork, E. Schömig, and D. Gründemann. (2009). Substrate discrimination by ergothioneine transporter SLC22A4 and carnitine transporter SLC22A5: gain-of-function by interchange of selected amino acids. Biochim. Biophys. Acta. 1788: 2594-2602.
Bagchi, S., E. Perland, K. Hosseini, J. Lundgren, N. Al-Walai, S. Kheder, and R. Fredriksson. (2020). Probable role for major facilitator superfamily domain containing 6 (MFSD6) in the brain during variable energy consumption. Int J. Neurosci. 130: 476-489.
Bahn, A., Y. Hagos, S. Reuter, D. Balen, H. Brzica, W. Krick, B.C. Burckhardt, I. Sabolic, and G. Burckhardt. (2008). Identification of a New Urate and High Affinity Nicotinate Transporter, hOAT10 (SLC22A13). J. Biol. Chem. 283: 16332-16341.
Bahrenberg, T., E.H. Yardeni, A. Feintuch, E. Bibi, and D. Goldfarb. (2021). Substrate binding in the multidrug transporter MdfA in detergent solution and in lipid nanodiscs. Biophys. J. [Epub: Ahead of Print]
Bai J., Mosley L. and Fralick JA. (2010). Evidence that the C-terminus of OprM is involved in the assembly of the VceAB-OprM efflux pump. FEBS Lett. 584(8):1493-7.
Bai, M., Q. Shen, Y. Wu, Z. Ma, Y. Wang, M. Chen, D. Liu, and L. Zhou. (2024). Evaluation of transport mechanisms of methotrexate in human choriocarcinoma cell lines by LC-MS/MS. J Pharm Biomed Anal 247: 116268.
Bailey, T.L., A. Nieto, and P.H. McDonald. (2019). A Nonradioactive High-Throughput Screening-Compatible Cell-Based Assay to Identify Inhibitors of the Monocarboxylate Transporter Protein 1. Assay Drug Dev Technol 17: 275-284.
Bajraktari-Sylejmani, G., C. Bay, L. Gebauer, J. Burhenne, J. Weiss, and M. Sauter. (2024). A Highly Sensitive UPLC-MS/MS Method for the Quantification of the Organic Cation Transporters'' Mediated Metformin Uptake and Its Inhibition in Cells. Molecules 29:.
Baker, J., S.H. Wright, and F. Tama. (2012). Simulations of substrate transport in the multidrug transporter EmrD. Proteins 80: 1620-1632.
Baldwin, S.A. (1993). Mammalian passive glucose transporters: members of an ubiquitous family of active and passive transport proteins. Biochim. Biophys. Acta 1154: 17-49.
Balla, N., F. Kovács, Z. Tóth, A. Harmath, A. Bozó, L. Majoros, R. Kovács, and &.#.1.9.3.;. Jakab. (2024). Isolate Specific Transcriptome Changes Exerted by Isavuconazole Treatment in Candida auris. Mycopathologia 190: 5.
Balmaceda-Aguilera C., Martos-Sitcha JA., Mancera JM. and Martinez-Rodriguez G. (2012). Cloning and expression pattern of facilitative glucose transporter 1 (GLUT1) in gilthead sea bream Sparus aurata in response to salinity acclimation. Comp Biochem Physiol A Mol Integr Physiol. 163(1):38-46.
Baltazar, F., C. Pinheiro, F. Morais-Santos, J. Azevedo-Silva, O. Queirós, A. Preto, and M. Casal. (2014). Monocarboxylate transporters as targets and mediators in cancer therapy response. Histol Histopathol 29: 1511-1524.
Bankaitis, V.A., D. Khan, X.R. Chen, Y. Wang, and T.I. Igumenova. (2025). A brief history of phosphatidylinositol transfer proteins: from the backwaters of cell biology to prime time in lipid signaling. Biochim. Biophys. Acta. Mol. Cell Biol. Lipids 1870: 159625.
Bannam, T.L., P.A. Johanesen, C.L. Salvado, S.J. Pidot, K.A. Farrow, and J.I. Rood. (2004). The Clostridium perfringens TetA(P) efflux protein contains a functional variant of the Motif A region found in major facilitator superfamily transport proteins. Microbiology 150: 127-134.
Bansal, A., D. Mallik, D. Kar, and A.S. Ghosh. (2016). Identification of a multidrug efflux pump in Mycobacterium smegmatis. FEMS Microbiol. Lett. [Epub: Ahead of Print]
Bapna, A., L. Federici, H. Venter, S. Velamakanni, B. Luisi, T.P. Fan, and H.W. van Veen. (2007). Two proton translocation pathways in a secondary active multidrug transporter. J. Mol. Microbiol. Biotechnol. 12: 197-209.
Baranova, N. and H. Nikaido. (2002). The baeSR two-component regulatory system activates transcription of the yegMNOB (mdtABCD) transporter gene cluster in Escherichia coli and increases its resistance to novobiocin and deoxycholate. J. Bacteriol. 184: 4168-4176.
Bardaweel, S. and A. Issa. (2022). Exploring the Role of Sodium-Glucose Cotransporter as a New Target for Cancer Therapy. J Pharm Pharm Sci 25: 253-265.
Barton, A., S. Eyre, J. Bowes, P. Ho, S. John, and J. Worthington. (2005). Investigation of the SLC22A4 gene (associated with rheumatoid arthritis in a Japanese population) in a United Kingdom population of rheumatoid arthritis patients. Arthritis Rheum 52: 752-758.
Baruffini, E., P. Goffrini, C. Donnini, and T. Lodi. (2006). Galactose transport in Kluyveromyces lactis: major role of the glucose permease Hgt1. FEMS Yeast Research DOI: 10.1111/j.1364.2006.00107.x.
Basak, D., D. Gamez, and S. Deb. (2023). SGLT2 Inhibitors as Potential Anticancer Agents. Biomedicines 11:.
Basso LR Jr., Gast CE., Mao Y. and Wong B. (2010). Fluconazole transport into Candida albicans secretory vesicles by the membrane proteins Cdr1p, Cdr2p, and Mdr1p. Eukaryot Cell. 9(6):960-70.
Batool, H., B. Zubaida, M.A. Hashmi, and M. Naeem. (2019). Genetic testing of two Pakistani patients affected with rare autosomal recessive Fanconi-Bickel syndrome and identification of a novel SLC2A2 splice site variant. J Pediatr Endocrinol Metab. [Epub: Ahead of Print]
Beasley, F.C., E.D. Vinés, J.C. Grigg, Q. Zheng, S. Liu, G.A. Lajoie, M.E. Murphy, and D.E. Heinrichs. (2009). Characterization of staphyloferrin A biosynthetic and transport mutants in Staphylococcus aureus. Mol. Microbiol. 72: 947-963.
Beaudoin, J., R. Ioannoni, L. López-Maury, J. Bähler, S. Ait-Mohand, B. Guérin, S.C. Dodani, C.J. Chang, and S. Labbé. (2011). Mfc1 is a novel forespore membrane copper transporter in meiotic and sporulating cells. J. Biol. Chem. 286: 34356-34372.
Becker, H.M. and J.W. Deitmer. (2008). Nonenzymatic proton handling by carbonic anhydrase II during H+-lactate cotransport via monocarboxylate transporter 1. J. Biol. Chem. 283: 21655-21667.
Becker, H.M., D. Hirnet, C. Fecher-Trost, D. Sultemeyer, and J.W. Deitmer. (2005). Transport activity of MCT1 expressed in Xenopus oocytes is increased by interaction with carbonic anhydrase. J. Biol. Chem. 280: 39882-39889.
Becker, H.M., M. Klier, and J.W. Deitmer. (2010). Nonenzymatic augmentation of lactate transport via monocarboxylate transporter isoform 4 by carbonic anhydrase II. J. Membr. Biol. 234: 125-135.
Becker, P.C., M. Güth-Steffens, K. Lazarow, N. Sonntag, D. Braun, I. Masfaka, K. Renko, L. Schomburg, J. Köhrle, J.P. von Kries, U. Schweizer, G. Krause, and J. Protze. (2024). Identification of Human TRIAC Transmembrane Transporters. Thyroid 34: 920-930.
Beckham, K.S., J.A. Potter, and S.E. Unkles. (2010). Formate-nitrite transporters: optimisation of expression, purification and analysis of prokaryotic and eukaryotic representatives. Protein Expr Purif 71: 184-189.
Beenken, A., T. Shen, G. Jin, A. Ghotra, K. Xu, K. Nesanir, R.E. Sturley, S. Vijayakumar, A. Kahn, A. Levitman, J. Stauber, E.Y. Chavez, S.Y. Robbins-Juarez, L. Hao, T.B. Field, H. Erdjument-Bromage, T.A. Neubert, L. Shapiro, A. Qiu, and J. Barasch. (2024). Spns1 is an iron transporter essential for megalin-dependent endocytosis. Am. J. Physiol. Renal Physiol. [Epub: Ahead of Print]
Behr, S., L. Fried, and K. Jung. (2014). Identification of a novel nutrient-sensing histidine kinase/response regulator network in Escherichia coli. J. Bacteriol. 196: 2023-2029.
Bellocchio, E.E., R.J. Reimer, R.T. Fremeau, Jr., and R.H. Edwards. (2000). Uptake of glutamate into synaptic vesicles by an inorganic phosphate transporter. Science 289: 957-960.
Ben Braiek, M., S. Szymczak, C. André, P. Bardou, F. Fidelle, I. Granado-Tajada, F. Plisson-Petit, J. Sarry, F. Woloszyn, C. Moreno-Romieux, and S. Fabre. (2024). A single base pair duplication in the SLC33A1 gene is associated with fetal losses and neonatal lethality in Manech Tête Rousse dairy sheep. Anim Genet 55: 644-657.
Benko, Z., C. Fenyvesvolgyi, M. Pesti, and M. Sipiczki. (2004). The transcription factor Pap1/Caf3 plays a central role in the determination of caffeine resistance in Schizosaccharomyces pombe. Mol. Genet. Genomics 271: 161-170.
Bennett, K.M., J. Liu, C. Hoelting, and J. Stoll. (2011). Expression and analysis of two novel rat organic cation transporter homologs, SLC22A17 and SLC22A23. Mol. Cell Biochem 352: 143-154.
Berger, C. and D. Zdzieblo. (2020). Glucose transporters in pancreatic islets. Pflugers Arch. [Epub: Ahead of Print]
Bernal J., Guadano-Ferraz A. and Morte B. (2015). Thyroid hormone transporters--functions and clinical implications. Nat Rev Endocrinol. 11(7):406-17.
Besse A., Peduzzi J., Rebuffat S. and Carre-Mlouka A. (2015). Antimicrobial peptides and proteins in the face of extremes: Lessons from archaeocins. Biochimie. 118:344-55.
Beuming, T. and H. Weinstein. (2005). Modeling membrane proteins based on low-resolution electron microscopy maps: a template for the TM domains of the oxalate transporter OxlT. Protein Eng Des Sel 18: 119-125.
Beylerli, O., G. Sufianova, A. Shumadalova, D. Zhang, and I. Gareev. (2022). MicroRNAs-mediated regulation of glucose transporter (GLUT) expression in glioblastoma. Noncoding RNA Res 7: 205-211.
Bhaskar, B.V., T.M. Babu, N.V. Reddy, and W. Rajendra. (2016). Homology modeling, molecular dynamics, and virtual screening of NorA efflux pump inhibitors of Staphylococcus aureus. Drug Des Devel Ther 10: 3237-3252.
Bianco, M.V., F.C. Blanco, B. Imperiale, M.A. Forrellad, R.V. Rocha, L.I. Klepp, A.A. Cataldi, N. Morcillo, and F. Bigi. (2011). Role of P27 -P55 operon from Mycobacterium tuberculosis in the resistance to toxic compounds. BMC Infect Dis 11: 195.
Bleuel, C., Grosse, C., Taudte, N., Scherer, J., Wesenberg, D., Krauss, G.J., Nies, D.H., and Grass, G. (2005). TolC is involved in enterobactin efflux across the outer membrane of Escherichia coli. J. Bacteriol. 187: 6701-6707.
Bley, C., M. van der Linden, and R.R. Reinert. (2011). mef(A) is the predominant macrolide resistance determinant in Streptococcus pneumoniae and Streptococcus pyogenes in Germany. Int J Antimicrob Agents 37: 425-431.
Bobrov, A.G., O. Kirillina, J.D. Fetherston, M.C. Miller, J.A. Burlison, and R.D. Perry. (2014). The Yersinia pestis siderophore, yersiniabactin, and the ZnuABC system both contribute to zinc acquisition and the development of lethal septicaemic plague in mice. Mol. Microbiol. 93: 759-775.
Boccone, L., S. Mariotti, V. Dessì, D. Pruna, A. Meloni, and G. Loudianos. (2010). Allan-Herndon-Dudley syndrome (AHDS) caused by a novel SLC16A2 gene mutation showing severe neurologic features and unexpectedly low TRH-stimulated serum TSH. Eur J Med Genet 53: 392-395.
Bodoy, S., L. Martin, A. Zorzano, M. Palacín, R. Estévez, and J. Bertran. (2005). Identification of LAT4, a novel amino acid transporter with system L activity. J. Biol. Chem. 280: 12002-12011.
Bohn, C. and P. Bouloc. (1998). The Escherichia coli cmlA gene encodes the multidrug efflux pump Cmr/MdfA and is responsible for isopropyl-β-D-thiogalactopyranoside exclusion and spectinomycin sensitivity. J. Bacteriol. 180: 6072-6075.
Boles, E. and C.P. Hollenberg. (1997). The molecular genetics of hexose transport in yeasts. FEMS Microbiol. Rev. 21: 85-111.
Boonyakanog, A., N. Charoenlap, S. Chattrakarn, P. Vattanaviboon, and S. Mongkolsuk. (2022). Contribution of Stenotrophomonas maltophilia MfsC transporter to protection against diamide and the regulation of its expression by the diamide responsive repressor DitR. PLoS One 17: e0272388.
Boorer, K.J., D.D. Loo, and E.M. Wright. (1994). Steady-state and presteady-state kinetics of the H+/hexose cotransporter (STP1) from Arabidopsis thaliana expressed in Xenopus oocytes. J. Biol. Chem. 269: 20417-20424.
Boot, A., J. Oosting, S. Doorn, S. Ouahoud, M. Ventayol Garcia, D. Ruano, H. Morreau, and T. van Wezel. (2019). Allelic Switching of , , and during Colorectal Cancer Tumorigenesis. Int J Genomics 2019: 1287671.
Bossuyt, X., M. Müller, B. Hagenbuch, and P.J. Meier. (1996). Polyspecific drug and steroid clearance by an organic anion transporter of mammalian liver. J. Pharmacol. Exper. Therapeutics 276: 891-896.
Bost, S., F. Silva, and D. Belin. (1999). Transcriptional activation of ydeA, which encodes a member of the major facilitator superfamily, interferes with arabinose accumulation and induction of the Escherichia coli arabinose PBAD promoter. J. Bacteriol. 181: 2185-2191.
Boytsov, D., G.M. Madej, G. Horn, N. Blaha, T. Köcher, H.H. Sitte, D. Siekhaus, C. Ziegler, W. Sandtner, and M. Roblek. (2024). Orphan lysosomal solute carrier MFSD1 facilitates highly selective dipeptide transport. Proc. Natl. Acad. Sci. USA 121: e2319686121.
Bozdag, G.O., I. Uluisik, G.S. Gulculer, H.C. Karakaya, and A. Koc. (2011). Roles of ATR1 paralogs YMR279c and YOR378w in boron stress tolerance. Biochem. Biophys. Res. Commun. 409: 748-751.
Braakman, R., M.J. Follows, and S.W. Chisholm. (2017). Metabolic evolution and the self-organization of ecosystems. Proc. Natl. Acad. Sci. USA 114: E3091-E3100.
Braibant, M., J. Chevalier, E. Chaslus-Dancla, J.M. Pagès, and A. Cloeckaert. (2005). Structural and functional study of the phenicol-specific efflux pump FloR belonging to the major facilitator superfamily. Antimicrob. Agents Chemother. 49: 2965-2971.
Brandenstein, L., M. Schweizer, J. Sedlacik, J. Fiehler, and S. Storch. (2015). Lysosomal dysfunction and impaired autophagy in a novel mouse model deficient for the lysosomal membrane protein Cln7. Hum Mol Genet. [Epub: Ahead of Print]
Brickman, T.J. and S.K. Armstrong. (2005). Bordetella AlcS transporter functions in alcaligin siderophore export and is central to inducer sensing in positive regulation of alcaligin system gene expression. J. Bacteriol. 187: 3650-3661.
Brignone, M.S., A. Lanciotti, S. Camerini, C. De Nuccio, T.C. Petrucci, S. Visentin, and E. Ambrosini. (2015). MLC1 protein: a likely link between leukodystrophies and brain channelopathies. Front Cell Neurosci 9: 66.
Brouns, I., I. Pintelon, J. Van Genechten, I. De Proost, J.P. Timmermans, and D. Adriaensen. (2004). Vesicular glutamate transporter 2 is expressed in different nerve fibre populations that selectively contact pulmonary neuroepithelial bodies. Histochem Cell Biol 121: 1-12.
Brown, E., S.P. Rajeev, D.J. Cuthbertson, and J.P.H. Wilding. (2019). A review of the mechanism of action, metabolic profile and haemodynamic effects of sodium-glucose co-transporter-2 inhibitors. Diabetes Obes Metab 21Suppl2: 9-18.
Brown, M.G., E.H. Mitchell, and D.L. Balkwill. (2008). Tet 42, a novel tetracycline resistance determinant isolated from deep terrestrial subsurface bacteria. Antimicrob. Agents Chemother. 52: 4518-4521.
Bukhari, F.J., H. Moradi, P. Gollapudi, H. Ju Kim, N.D. Vaziri, and H.M. Said. (2011). Effect of chronic kidney disease on the expression of thiamin and folic acid transporters. Nephrol Dial Transplant 26: 2137-2144.
Buyse, M., S.V. Sitaraman, X. Liu, A. Bado, and D. Merlin. (2002). Luminal leptin enhances CD147/MCT-1-mediated uptake of butyrate in the human intestinal cell line Caco2-BBE. J. Biol. Chem. 277: 28182-28190.
Cabedo Martinez, A.I., K. Weinhäupl, W.K. Lee, N.A. Wolff, B. Storch, S. Żerko, R. Konrat, W. Koźmiński, K. Breuker, F. Thévenod, and N. Coudevylle. (2016). Biochemical and Structural Characterization of the Interaction between the Siderocalin NGAL/LCN2 (Neutrophil Gelatinase-associated Lipocalin/Lipocalin 2) and the N-terminal Domain of Its Endocytic Receptor SLC22A17. J. Biol. Chem. 291: 2917-2930.
Cabrito, T.R., M.C. Teixeira, A.A. Duarte, P. Duque, and I. Sá-Correia. (2009). Heterologous expression of a Tpo1 homolog from Arabidopsis thaliana confers resistance to the herbicide 2,4-D and other chemical stresses in yeast. Appl. Microbiol. Biotechnol. 84: 927-936.
Cai, H., M. Hauser, F. Naider, and J.M. Becker. (2007). Differential regulation and substrate preferences in two peptide transporters of Saccharomyces cerevisiae. Eukaryot. Cell. 6: 1805-1813.
Calabrese, D., J. Bille, and D. Sanglard. (2000). A novel multidrug efflux transporter gene of the major facilitator superfamily from Candida albicans (FLU1) conferring resistance to fluconazole. Microbiology (Reading) 146(Pt11): 2743-2754.
Calame, D.G., J.H. Wong, P. Panda, D.T. Nguyen, N.C.P. Leong, R. Sangermano, S.G. Patankar, M.S. Abdel-Hamid, L. AlAbdi, S. Safwat, K.P. Flannery, Z. Dardas, J.M. Fatih, C. Murali, V. Kannan, T.E. Lotze, I. Herman, F. Ammouri, B. Rezich, S. Efthymiou, S. Alavi, D. Murphy, Z. Firoozfar, M.E. Nasab, A. Bahreini, M. Ghasemi, N.A. Haridy, H.R. Goldouzi, F. Eghbal, E.G. Karimiani, A. Begtrup, H. Elloumi, V.M. Srinivasan, V.K. Gowda, H. Du, S.N. Jhangiani, Z. Coban-Akdemir, D. Marafi, L. Rodan, S. Isikay, J.A. Rosenfeld, S. Ramanathan, M. Staton, K.C. Oberg, R.D. Clark, C. Wenman, S. Loughlin, R. Saad, T. Ashraf, A. Male, S. Tadros, R. Boostani, G.M.H. Abdel-Salam, M. Zaki, A. Mardi, F. Hashemi-Gorji, E. Abdalla, M.C. Manzini, D. Pehlivan, J.E. Posey, R.A. Gibbs, H. Houlden, F.S. Alkuraya, K. Bujakowska, R. Maroofian, J.R. Lupski, and L.N. Nguyen. (2025). Biallelic variation in the choline and ethanolamine transporter FLVCR1 underlies a severe developmental disorder spectrum. Genet Med 27: 101273.
Calderon-Rivera, A., S. Loya-Lopez, K. Gomez, and R. Khanna. (2022). Plant and fungi derived analgesic natural products targeting voltage-gated sodium and calcium channels. Channels (Austin) 16: 198-215.
Callewaert, B.L., A. Willaert, W.S. Kerstjens-Frederikse, J. De Backer, K. Devriendt, B. Albrecht, M.A. Ramos-Arroyo, M. Doco-Fenzy, R.C. Hennekam, R.E. Pyeritz, O.N. Krogmann, G. Gillessen-kaesbach, E.L. Wakeling, S. Nik-zainal, C. Francannet, P. Mauran, C. Booth, M. Barrow, R. Dekens, B.L. Loeys, P.J. Coucke, and A.M. De Paepe. (2008). Arterial tortuosity syndrome: clinical and molecular findings in 12 newly identified families. Hum Mutat 29(1): 150-158.
Campbell, C.L., C.J. Lehmann, S.S. Gill, W.A. Dunn, A.A. James, and B.D. Foy. (2011). A role for endosomal proteins in alphavirus dissemination in mosquitoes. Insect Mol Biol 20: 429-436.
Cannon, R.D., F.J. Fischer, K. Niimi, M. Niimi, and M. Arisawa. (1998). Drug pumping mechanisms in Candida albicans. Nippon Ishinkin Gakkai Zasshi 39: 73-78.
Cantón, R., A. Mazzariol, M.I. Morosini, F. Baquero, and G. Cornaglia. (2005). Telithromycin activity is reduced by efflux in Streptococcus pyogenes. J Antimicrob Chemother 55: 489-495.
Cao, C., E.K. Pressman, E.M. Cooper, R. Guillet, M. Westerman, and K.O. O'Brien. (2014). Placental heme receptor LRP1 correlates with the heme exporter FLVCR1 and neonatal iron status. Reproduction 148: 295-302.
Carayannopoulos, M.O., A. Schlein, A. Wyman, M. Chi, C. Keembiyehetty, and K.H. Moley. (2004). GLUT9 is differentially expressed and targeted in the preimplantation embryo. Endocrinology 145: 1435-1443.
Carayannopoulos, M.O., M.M. Chi, Y. Cui, J.M. Pingsterhaus, R.A. McKnight, M. Mueckler, S.U. Devaskar, and K.H. Moley. (2000). GLUT8 is a glucose transporter responsible for insulin-stimulated glucose uptake in the blastocyst. Proc. Natl. Acad. Sci. USA 97: 7313-7318.
Carbó, R. and E. Rodríguez. (2023). Relevance of Sugar Transport across the Cell Membrane. Int J Mol Sci 24:.
Carniello, V., B.W. Peterson, H.C. van der Mei, and H.J. Busscher. (2020). Role of adhesion forces in mechanosensitive channel gating in Staphylococcus aureus adhering to surfaces. NPJ Biofilms Microbiomes 6: 31.
Carolé, S., S. Pichoff, and J.P. Bouché. (1999). Escherichia coli gene ydeA encodes a major facilitator pump which exports L-arabinose and isopropyl-β-D-thiogalactopyranoside. J. Bacteriol. 181: 5123-5125.
Carter, E.L., L. Jager, L. Gardner, C.C. Hall, S. Willis, and J.M. Green. (2007). Escherichia coli abg genes enable uptake and cleavage of the folate catabolite p-aminobenzoyl-glutamate. J. Bacteriol. 189: 3329-3334.
Cartier, E.A., L.A. Parra, T.B. Baust, M. Quiroz, G. Salazar, V. Faundez, L. Egaña, and G.E. Torres. (2010). A biochemical and functional protein complex involving dopamine synthesis and transport into synaptic vesicles. J. Biol. Chem. 285: 1957-1966.
Cecchetto, G., S. Amillis, G. Diallinas, C. Scazzocchio, and C. Drevet. (2004). The AzgA purine transporter of Aspergillus nidulans: characterization of a protein belonging to a new phylogenetic cluster. J. Biol. Chem. 279: 3132-3141.
Çelik, N., K. Demir, S.E. Dibeklioğlu, B.N. Dündar, N. Hatipoğlu, G.Y. Mutlu, E. Arslan, D. Yıldırımçakar, A. Çayır, B. Hacıhamdioğlu, Z.K. Sütçü, Y. Ünsal, and G. Karagüzel. (2024). Clinical and genetic characteristics of patients with monocarboxylate transporter-8 deficiency: a multicentre retrospective study. Eur J Pediatr 184: 92.
Cesareo, R., M. Iozzino, D. Alva, C. Napolitano, B. De Rosa, S. Contini, L. Mallardo, A. Lauria, G. Reda, and A. Orsini. (2007). Evidence based medicine and effective interventions of pharmacological therapy for the prevention of osteoporotic fractures. Minerva Endocrinol 32: 275-295.
Chahboune, A., M. Decaffmeyer, R. Brasseur, and B. Joris. (2005). Membrane topology of the Escherichia coli AmpG permease required for recycling of cell wall anhydromuropeptides and AmpC β-lactamase induction. Antimicrob. Agents Chemother. 49: 1145-1149.
Chahine, S. and M.J. O'Donnell. (2010). Effects of acute or chronic exposure to dietary organic anions on secretion of methotrexate and salicylate by Malpighian tubules of Drosophila melanogaster larvae. Arch Insect Biochem Physiol 73: 128-147.
Chahine, S., A. Campos, and M.J. O''Donnell. (2012). Genetic knockdown of a single organic anion transporter alters the expression of functionally related genes in Malpighian tubules of Drosophila melanogaster. J Exp Biol 215: 2601-2610.
Chahine, S., S. Seabrooke, and M.J. O''Donnell. (2012). Effects of genetic knock-down of organic anion transporter genes on secretion of fluorescent organic ions by Malpighian tubules of Drosophila melanogaster. Arch Insect Biochem Physiol 81: 228-240.
Chaillou, S., Y.C. Bor, C.A. Batt, P.W. Postma, and P.H. Pouwels. (1998). Molecular cloning and functional expression in Lactobacillus plantarum 80 of xylT, encoding the D-xylose-H+ symporter of Lactobacillus brevis. Appl. Environ. Microbiol. 64: 4720-4728.
Chamarthy, S. and J.R. Mekala. (2023). Functional importance of glucose transporters and chromatin epigenetic factors in Glioblastoma Multiforme (GBM): possible therapeutics. Metab Brain Dis 38: 1441-1469.
Chang, H.-K. and G.J. Zylstra. (1999). Characterization of the phthalate permease OphD from Burkholderia cepacia ATCC 17616. J. Bacteriol. 181: 6197-6199.
Chang, J.C., R.V. Wilkening, K.M. Rahbari, and M.J. Federle. (2022). Quorum Sensing Regulation of a Major Facilitator Superfamily Transporter Affects Multiple Streptococcal Virulence Factors. J. Bacteriol. e0017622. [Epub: Ahead of Print]
Chang, R., J. Eriksen, and R.H. Edwards. (2018). The dual role of chloride in synaptic vesicle glutamate transport. Elife 7:.
Chang, Y.C., M.J. Tsai, Y.W. Huang, T.C. Chung, and T.C. Yang. (2011). SmQnrR, a DeoR-type transcriptional regulator, negatively regulates the expression of Smqnr and SmtcrA in Stenotrophomonas maltophilia. J Antimicrob Chemother 66: 1024-1028.
Chardwiriyapreecha, S., M. Shimazu, T. Morita, T. Sekito, K. Akiyama, K. Takegawa, and Y. Kakinuma. (2008). Identification of the fnx1(+) and fnx2(+) genes for vacuolar amino acid transporters in Schizosaccharomyces pombe. FEBS Lett. 582: 2225-2230.
Chasseigneaux, S., V. Cochois-Guégan, L. Lecorgne, M. Lochus, S. Nicolic, C. Blugeon, L. Jourdren, D. Gomez-Zepeda, S. Tenzer, S. Sanquer, V. Nivet-Antoine, M.C. Menet, J.L. Laplanche, X. Declèves, S. Cisternino, and B. Saubaméa. (2024). Fasting upregulates the monocarboxylate transporter MCT1 at the rat blood-brain barrier through PPAR δ activation. Fluids Barriers CNS 21: 33.
Chaudhary, N., I. Kumari, P. Sandhu, M. Ahmed, and Y. Akhter. (2016). Proteome scale census of major facilitator superfamily transporters in Trichoderma reesei using protein sequence and structure based classification enhanced ranking. Gene. [Epub: Ahead of Print]
Chaudhary, N., P. Sandhu, M. Ahmed, and Y. Akhter. (2016). Structural basis of transport function in major facilitator superfamily protein from Trichoderma harzianum. Int J Biol Macromol. [Epub: Ahead of Print]